Organism: Homo sapiens

Regulation collected from pathway and interaction resources:
AR (Androgen receptor) regulates transcription of [this gene product] [HTRIdb; PMID 20610535]

Target: C1orf141
Identifier: Q5JVX7
Protein name: Uncharacterized protein C1orf141